TUBGCP2 (Homo sapiens): relations recorded in Comparative Toxicogenomics Database
Gene-to-gene relations here were derived automatically, often by joining two papers through a shared chemical. They need not mean that one gene acts on the other.

TUBGCP2 has its state changed by CXCL8 [PMID 25435355, 28238931]; HSPA1A [PMID 25435355, 31730894].
TUBGCP2 is affected by Resveratrol [PMID 23557933]; acrolein [PMID 32699268]; acrylamide [PMID 32763439]; all-trans-retinoic acid [PMID 33167477]; alpha-pinene [PMID 32699268]; benzo[a]pyrene [PMID 25435355, 27901495]; copper(II) sulfate [PMID 19549813]; diethylstilbestrol [PMID 36621641]; ivermectin [PMID 32959892]; ozone [PMID 32699268]; perfluorooctanoic acid [PMID 26879310]; temozolomide [PMID 31758290]; volatile organic compound [PMID 32699268].